Relations of Homo sapiens LPCAT2 in Comparative Toxicogenomics Database, through Pathway Commons
This database curates links between chemicals and genes. Its gene-to-gene pairs are inferred by rule, often only because both genes are linked to the same chemical, so the cited papers may not show a direct effect.

LPCAT2 has its expression controlled by INS [PMID 28628672]; NOG [PMID 27188386]; TGFB1 [PMID 30165855].
LPCAT2 is affected by 17beta-estradiol [PMID 30165855]; 2,3,7,8-tetrachlorodibenzodioxine [PMID 21632981]; 3-isobutyl-1-methyl-7H-xanthine [PMID 28628672]; Lactic Acid [PMID 30851411]; N(alpha)-methyl-L-tryptophan [PMID 31054353]; Resveratrol [PMID 23557933]; aflatoxin B1 [PMID 27153756]; all-trans-retinoic acid [PMID 21934132, 23724009, 33167477]; benzo[a]pyrene [PMID 22316170, 27901495, 30453624]; benzo[a]pyrene diol epoxide I [PMID 20382639]; bis(2-ethylhexyl) phthalate [PMID 31163220]; bisphenol A [PMID 28628672]; bisphenol F [PMID 28628672]; butanal [PMID 26079696]; butyric acid [PMID 34581912]; cadmium atom [PMID 35301059]; cisplatin [PMID 27594783]; cobalt dichloride [PMID 19320972]; dexamethasone [PMID 28628672]; dorsomorphin [PMID 27188386]; doxorubicin [PMID 29803840]; entinostat [PMID 27188386]; fenofibrate [PMID 25572481]; indometacin [PMID 28628672]; lead(0) [PMID 28903495].
LPCAT2 is affected by ozone [PMID 35430440]; potassium chromate [PMID 22714537]; propanal [PMID 26079696]; silicon dioxide [PMID 25895662]; sulforaphane [PMID 31838189]; sunitinib [PMID 31533062]; temozolomide [PMID 31758290]; torcetrapib [PMID 23228038]; trichostatin A [PMID 24935251]; triclosan [PMID 29596926, 30510588]; valproic acid [PMID 23179753, 24383497, 24935251, 25979313, 26272509, 27188386 and 2 more]; vorinostat [PMID 27188386].